A compound

## Properties
* Formula: C16H12O3
* Exact mass: 252.0786
* Mol weight: 252.26

## Reactions
* S-Adenosyl-L-methionine + 4'-Hydroxyisoflavone <=> S-Adenosyl-L-homocysteine + this compound (R07331, EC 2.1.1.46)

The compound described above: 4'-Methoxyisoflavone
KEGG compound C03074
Also called: 4'-O-Methylisoflavone

## Comment
* Generic compound in reaction hierarchy

## Cross-references
* PubChem: 5973
* ChEBI: 1734
* NIKKAJI: J393.983I
